Pathway: beta-carotene biosynthesis
Organism: Nicotiana tabacum (Common tobacco)

Class: Carotenoid biosynthesis

Member: Lycopene beta cyclase, chloroplastic, gene LCY1, UniProt Q43578, EC 5.5.1.19
  a carotenoid psi-end derivative = a carotenoid beta-end derivative [RHEA:55620] PMID:8624411
  Location: Plastid, chloroplast
  Function: Catalyzes the double cyclization reaction which converts lycopene to beta-carotene and neurosporene to beta-zeacarotene.
